Organism: Mus musculus

Ligands in cell-cell communication lists:
1. H60a: listed by CellChatDB v2; NKG2D signalling; cell-cell contact; PMID 10894171, 24223578
2. H60b (Histocompatibility antigen 60b): listed by CellChatDB v2; NKG2D signalling; cell-cell contact; PMID 10894171, 24223579
3. H60c (Histocompatibility antigen 60c): listed by CellChatDB v2; NKG2D signalling; cell-cell contact; PMID 10894171, 24223580
4. Raet1a (Retinoic acid early-inducible protein 1-alpha): listed by CellChatDB v2; NKG2D signalling; cell-cell contact; PMID 10894171, 24223579
5. Raet1b (Retinoic acid early-inducible protein 1-beta): listed by CellChatDB v2; NKG2D signalling; cell-cell contact; PMID 10894171, 24223579
6. Raet1c (Retinoic acid early-inducible protein 1-gamma): listed by CellChatDB v2; NKG2D signalling; cell-cell contact; PMID 10894171, 24223579
7. Raet1d (Retinoic acid early-inducible protein 1-delta): listed by CellChatDB v2; NKG2D signalling; cell-cell contact; PMID 10894171, 24223579
8. Raet1e (Retinoic acid early-inducible protein 1-epsilon): listed by CellChatDB v2; NKG2D signalling; cell-cell contact; PMID 10894171, 24223579
9. Ulbp1: listed by CellChatDB v2; NKG2D signalling; cell-cell contact; PMID 24223577

Receptor: Klrk1+Hcst